preandiloid C (cpd33069) in ModelSEED biochemistry

formula C25H30O5, charge 0, mass 410.509; SMILES CC1=C2O[C@@]3(C)CC[C@H]4C(C)(C)C(=O)C=C[C@]4(C)[C@@H]3C[C@]2(C)C2=C(C(=O)OC2)C1=O; InChIKey ZKKBNTCAKNMLLQ-UVHKRSBMSA-N

MetaCyc CPD-17335

Formed in:
- Acceptor + preandiloid B <=> Donor-H2 + preandiloid C (rxn45055)
Consumed in:
- O2 + 2-Oxoglutarate + Donor-H2 + preandiloid C <=> H2O + CO2 + Succinate + Acceptor + andiconin (rxn47942)
- O2 + 2-Oxoglutarate + L-Ascorbate + preandiloid C <=> H2O + CO2 + Succinate + andiconin (rxn60116)